An enzyme class
Reactions measured:
- ATP + RNA <-> Diphosphate + RNA
- NTP + RNA <-> Diphosphate + RNA
- RNA + Remdesivir triphosphate <-> Diphosphate + RNA
- RNA + 2'-C-Methyl-adenosine triphosphate <-> Diphosphate + RNA
- dATP + RNA <-> Diphosphate + RNA
- RNA + ara-ATP <-> Diphosphate + RNA
- RNA + Favipiravir riboside triphosphate <-> Diphosphate + RNA
- CTP + RNA <-> Diphosphate + RNA
- RNA + 2'-Fluoro-dCTP <-> Diphosphate + RNA
- UTP + RNA <-> Diphosphate + RNA
- RNA + Sofosbuvir triphosphate <-> Diphosphate + RNA

EC 2.7.7.48, RNA-directed RNA polymerase (SABIO-RK enzyme)
Other names: phage f2 replicase; nucleoside-triphosphate:RNA nucleotidyltransferase (RNA-directed); RNA nucleotidyltransferase (RNA-directed); RNA nucleotidyltransferase (RNA-directed); RNA-dependent ribonucleate nucleotidyltransferase; 3D polymerase; PB1 proteins; PB2 proteins; phage f2 replicase; polymerase L; Q-beta replicase; ribonucleic acid replicase; ribonucleic acid-dependent ribonucleate nucleotidyltransferase; ribonucleic acid-dependent ribonucleic acid polymerase; ribonucleic replicase; ribonucleic synthetase; RNA replicase; RNA synthetase; RNA transcriptase; RNA-dependent ribonucleate nucleotidyltransferase; RDRP; RNA-dependent RNA polymerase; RNA-dependent RNA replicase; transcriptase
Class: Transferases > Transferring phosphorous-containing groups > Nucleotidyltransferases